EC 6.2.1.2: medium-chain acyl-CoA ligase (BRENDA) (part 2 of 2)
Reaction: ATP + a medium-chain fatty acid + CoA = AMP + diphosphate + a medium-chain acyl-CoA

IC50:
- 0.025 mM for felbinac (inhibits activity with hexanoic acid, IC50: 0.025 mM); Mus musculus [Kasuya 2001]

KM:
- kinetics with diverse substrates, overview; Penicillium chrysogenum [Koetsier 2008]
- the relation between enzyme activity and protein concentration is non-linear; Bos taurus [Campbell 1987]
- 0.001 mM for myristic acid (below, pH 8.5, 30°C, recombinant enzyme); Penicillium chrysogenum [Koetsier 2008]
- 0.007 mM for benzoate; Bos taurus [Vessey 2001a]
- 0.02 mM for CoA; Rattus norvegicus [Reed 1980]
- 0.02 mM for dodecanoate; Mycobacterium avium [Morsczeck 2001]
- 0.036 mM for ATP; Mycobacterium avium [Morsczeck 2001]
- 0.045 mM for CoA; Mycobacterium avium [Morsczeck 2001]
- 0.06 mM for CoA; Bos taurus [Vessey 2001a]
- 0.075 mM for CoA; Pseudomonas aeruginosa [Shimizu 1981]
- 0.08 mM for ATP; Rattus norvegicus [Reed 1980]
- 0.108 mM for Octanoate; Sus scrofa [Vessey 2001b]
- 0.12 mM for CoA (pH 8.5, 30°C, recombinant enzyme, with phenylacetic acid); Penicillium chrysogenum [Koetsier 2008]
- 0.13 mM for CoA; Paecilomyces variotii [Takao 1987]
- 0.14 mM for Butyrate (ATP); Paecilomyces variotii [Takao 1987]
- 0.19 mM for trans-cinnamic acid (pH 8.5, 30°C, recombinant enzyme); Penicillium chrysogenum [Koetsier 2008]
- 0.2 mM for ATP; Bos taurus [Vessey 2001a]
- 0.285 mM for Octanoate; Mycobacterium avium [Morsczeck 2001]
- 0.38 mM for pentanoate; Paecilomyces variotii [Takao 1987]
- 0.47 mM for Isopentanoate; Paecilomyces variotii [Takao 1987]
- 0.48 mM for ATP (pH 8.5, 30°C, recombinant enzyme, with trans-cinnamic acid); Penicillium chrysogenum [Koetsier 2008]
- 0.65 mM for ATP (pH 8.5, 30°C, recombinant enzyme, with phenylacetic acid); Penicillium chrysogenum [Koetsier 2008]
- 0.731 mM for Butyrate; Sus scrofa [Vessey 2001b]
- 0.85 mM for CoA; Bos taurus [Webster 1965]
- 0.94 mM for CoA (pH 8.5, 30°C, recombinant enzyme, with trans-cinnamic acid); Penicillium chrysogenum [Koetsier 2008]
- 0.97 mM for MgATP2-; Pseudomonas aeruginosa [Shimizu 1981]
- 1.5 mM for Butyrate; Bos taurus [Webster 1965]
- 1.6 mM for Isobutyrate; Paecilomyces variotii [Takao 1987]
- 1.775 mM for Decanoate; Mycobacterium avium [Morsczeck 2001]
- 2.1 mM for Phenoxyacetate (pH 8.5, 30°C, recombinant enzyme); Penicillium chrysogenum [Koetsier 2008]
- 3 mM for ATP; Bos taurus [Webster 1965]
- 3.3 mM for propionate; Paecilomyces variotii [Takao 1987]
- 4 mM for L-(+)-3-hydroxybutyrate; Rattus norvegicus [Reed 1980]
- 4.09 mM for CoA (pH 7.5, 55°C); Methanosarcina acetivorans [Meng 2010]
- 4.2 mM for Butyrate; Rattus norvegicus [Reijnierse 1976]
- 4.21 mM for ATP (pH 7.5, 55°C); Methanosarcina acetivorans [Meng 2010]
- 5.2-6.1 mM for phenylacetate (pH 8.5, 30°C, recombinant enzyme); Penicillium chrysogenum [Koetsier 2008]
- 8.92 mM for 2-methylbutyrate (pH 7.5, 55°C); Methanosarcina acetivorans [Meng 2010]
- 80 mM for propionic acid (pH 8.5, 30°C, recombinant enzyme); Penicillium chrysogenum [Koetsier 2008]

kcat:
- 1.3-1.9 s-1 for phenylacetate (pH 8.5, 30°C, recombinant enzyme); Penicillium chrysogenum [Koetsier 2008]
- 1.5 s-1 for CoA (pH 8.5, 30°C, recombinant enzyme, with phenylacetic acid); Penicillium chrysogenum [Koetsier 2008]
- 1.58 s-1 for 2-methylbutyrate (pH 7.5, 55°C); Methanosarcina acetivorans [Meng 2010]
- 1.7 s-1 for ATP (pH 8.5, 30°C, recombinant enzyme, with phenylacetic acid); Penicillium chrysogenum [Koetsier 2008]
- 1.94 s-1 for ATP (pH 7.5, 55°C); Methanosarcina acetivorans [Meng 2010]
- 12 s-1 for Phenoxyacetate (pH 8.5, 30°C, recombinant enzyme); Penicillium chrysogenum [Koetsier 2008]
- 2.15 s-1 for CoA (pH 7.5, 55°C); Methanosarcina acetivorans [Meng 2010]
- 41.2 s-1 for trans-cinnamic acid (pH 8.5, 30°C, recombinant enzyme); Penicillium chrysogenum [Koetsier 2008]
- 42.9 s-1 for ATP (pH 8.5, 30°C, recombinant enzyme, with trans-cinnamic acid); Penicillium chrysogenum [Koetsier 2008]
- 60.5 s-1 for CoA (pH 8.5, 30°C, recombinant enzyme, with trans-cinnamic acid); Penicillium chrysogenum [Koetsier 2008]

kcat/KM:
- 0.18 mM-1 s-1 for 2-methylbutyrate (pH 7.5, 55°C); Methanosarcina acetivorans [Meng 2010]
- 0.46 mM-1 s-1 for ATP (pH 7.5, 55°C); Methanosarcina acetivorans [Meng 2010]
- 0.53 mM-1 s-1 for CoA (pH 7.5, 55°C); Methanosarcina acetivorans [Meng 2010]

Specific activity:
- total lipid composition, profiling of the total fatty acid; Dictyostelium discoideum [Blacklock 2008]
- 0.02 µmol/min/mg (purified recombinant enzyme); Penicillium chrysogenum [Koetsier 2008]
- 0.023 µmol/min/mg (cell extract, with 0.001 mM hexanoic acid as a substrate in 0.2 M Tris-HCl buffer (pH 8.5)); Mus musculus [Kasuya 2006]
- 0.255 µmol/min/mg; Pseudomonas aeruginosa [Shimizu 1981]
- 3.3 µmol/min/mg; Bos taurus [Webster 1965]
- 3.718 µmol/min/mg; Bos taurus [Kasuya 1996a]
- 4.14 µmol/min/mg (after 180fold purification, with 0.001 mM hexanoic acid as a substrate in 0.2 M Tris-HCl buffer (pH 8.5)); Mus musculus [Kasuya 2006]
- 4.15 µmol/min/mg; Mus musculus [Kasuya 1999]

Function:
- physiological function (overexpression of isoform ACSM3 inhibits cell proliferation, migration, and invasion of ovarian cancer cells. The integrin beta1/AKT signaling pathway is negatively regulated by isoform ACSM3 expression); Mus musculus [Yan 2021]

Expression:
- down-regulated (the expression of isoform ACSM3 is down-regulated in ovarian cancer tissues); Mus musculus [Yan 2021]

Localisation:
- mitochondrion; Rattus norvegicus, Bos taurus, Mus musculus, Homo sapiens [Reijnierse 1975, Johnston 1979, Scholte 1975, Webster 1965, Kasuya 1996a, Kasuya 1996b, Mao 1992, Vessey 2001a, Kasuya 1998, Kasuya 2001, Kasuya 1999, Vessey 2003, Kasuya 2006, Yan 2021]
- mitochondrion (in vivo the enzyme is linked to a mitochondrial membrane by a bond cleavable by disulfide bond reducing agents); Bos taurus [Campbell 1987]
- mitochondrion (matrix); Rattus norvegicus [Reed 1980]

Source tissue:
- adipose tissue; Cavia porcellus, Rattus norvegicus [Scholte 1975]
- brain; Rattus norvegicus [Reijnierse 1976]
- brain (major activity); Rattus norvegicus [Reed 1980]
- colonic mucosa; Sus scrofa [Vessey 2001b]
- gut; Rattus norvegicus [Scholte 1975]
- heart; Cavia porcellus, Rattus norvegicus, Bos taurus [Scholte 1975, Webster 1965]
- kidney; Cavia porcellus, Rattus norvegicus, Mus musculus [Scholte 1975, Kasuya 1999]
- liver; Rattus norvegicus, Bos taurus, Mus musculus, Homo sapiens [Reed 1980, Johnston 1979, Osmundsen 1975, Kasuya 1996a, Kasuya 1996b, Campbell 1987, Mao 1992, Kasuya 1996c, Vessey 2001a, Kasuya 1998, Kasuya 2001, Vessey 2003, Kasuya 2006]
- liver (no activity); Rattus norvegicus [Scholte 1975]
- mammary gland; Cavia porcellus, Rattus norvegicus [Scholte 1975]
- muscle; Cavia porcellus, Rattus norvegicus [Scholte 1975]
- ovary cancer cell; Mus musculus [Yan 2021]
- rumen epithelium; Ovis aries [Scaife 1980]

Variants:
- construction of mutants with substrate binding pocket residues exchanged for alanine, the mutants show altered kinetics, overview; Penicillium chrysogenum [Koetsier 2008]
- F307A (site-directed mutagenesis, the mutant shows an increased Km for phenoxyacetic acid compared to the wild-type enzyme); Penicillium chrysogenum [Koetsier 2008]
- F335A (site-directed mutagenesis, the mutant shows an increased Km for phenoxyacetic acid compared to the wild-type enzyme); Penicillium chrysogenum [Koetsier 2008]
- V270A (site-directed mutagenesis, the mutant activity is similar to the wild-type enzyme); Penicillium chrysogenum [Koetsier 2008]
- V370A (site-directed mutagenesis, the mutant activity is similar to the wild-type enzyme); Penicillium chrysogenum [Koetsier 2008]
- Y267A (site-directed mutagenesis, the mutant shows an increased Km for phenoxyacetic acid compared to the wild-type enzyme); Penicillium chrysogenum [Koetsier 2008]

Subunits:
- EloA membrane topology model where the ELO consensus motifs are located at the cytosolic face of the membrane consistent with their potential role in the catalytic activity of EloA; Dictyostelium discoideum [Blacklock 2008]
- enzyme structure modelling of wild-type and mutant enzymes using the crystal structure of the luciferase from firefly species Luciola cruciata as template, PDB ID 2D1S; Penicillium chrysogenum [Koetsier 2008]
- x * 38000, SDS-PAGE; Bos taurus [Johnston 1979]
- x * 62600, recombinant enzyme, SDS-PAGE; Penicillium chrysogenum [Koetsier 2008]
- dimer (2 * 74000, SDS-PAGE); Paecilomyces variotii [Takao 1987]
- dimer (x * 65000, the enzyme exists in monomeric, dimeric and tertameric form, SDS-PAGE); Bos taurus [Osmundsen 1975]
- monomer (1 * 65000, the enzyme exists in monomeric, dimeric and tertameric form, SDS-PAGE); Bos taurus [Osmundsen 1975]
- tetramer (4 * 37000, SDS-PAGE); Pseudomonas aeruginosa [Shimizu 1981]
- tetramer (x * 65000, the enzyme exists in monomeric, dimeric and tertameric form, SDS-PAGE); Bos taurus [Osmundsen 1975]

Molecular weight:
- 130000 Da (dimeric form of enzyme, gel filtration); Bos taurus [Osmundsen 1975]
- 142000 Da (disc gel electrophoresis); Pseudomonas aeruginosa [Shimizu 1981]
- 145000 Da (gel filtration); Paecilomyces variotii [Takao 1987]
- 260000 Da (tetrameric form of enzyme, gel filtration); Bos taurus [Osmundsen 1975]
- 37000 Da (4 * 37000, SDS-PAGE); Pseudomonas aeruginosa [Shimizu 1981]
- 38000 Da (x * 38000, SDS-PAGE); Bos taurus [Johnston 1979]
- 41000 Da (gel filtration); Bos taurus [Campbell 1987]
- 41000 Da (sedimentation equilibrium measurement); Bos taurus [Johnston 1979]
- 46500 Da (gel filtration); Sus scrofa [Vessey 2001b]
- 62600 Da (x * 62600, recombinant enzyme, SDS-PAGE); Penicillium chrysogenum [Koetsier 2008]
- 64000 Da (monomeric form of enzyme, gel filtration); Bos taurus [Osmundsen 1975]
- 65000 Da (1 * 65000, the enzyme exists in monomeric, dimeric and tertameric form, SDS-PAGE); Bos taurus [Osmundsen 1975]
- 65000 Da (SDS-PAGE); Mus musculus [Kasuya 2006]
- 65000 Da (x * 65000, the enzyme exists in monomeric, dimeric and tertameric form, SDS-PAGE); Bos taurus [Osmundsen 1975]
- 74000 Da (2 * 74000, SDS-PAGE); Paecilomyces variotii [Takao 1987]

pH optimum:
- 7 (reaction with butyrate as substrate); Sus scrofa [Vessey 2001b]
- 7.1; Rattus norvegicus [Reijnierse 1976]
- 7.5 (assay at); Methanosarcina acetivorans [Meng 2010]
- 8; Pseudomonas aeruginosa [Shimizu 1981]
- 8 (broad pH-optimum around); Bos taurus [Webster 1965]
- 8.4; Rattus norvegicus [Reed 1980]
- 8.5; Penicillium chrysogenum [Koetsier 2008]
- 8.6 (reaction with octanoate as substrate); Sus scrofa [Vessey 2001b]
- 9; Paecilomyces variotii [Takao 1987]

pH range:
- 6.8-8 (increase of activity when the pH increases from 6.8 to 8); Rattus norvegicus [Mao 1992]
- 8.5-10 (8.5: 53% of maximal activity, 10.0: 80% of maximal activity, a pH-optimum is not observed); Bos taurus [Kasuya 1996a]

Temperature optimum:
- 35 °C; Paecilomyces variotii [Takao 1987]
- 35-40 °C; Penicillium chrysogenum [Koetsier 2008]
- 45 °C; Pseudomonas aeruginosa [Shimizu 1981]
- 55 °C (assay at); Methanosarcina acetivorans [Meng 2010]

pH stability:
- 4-9 (37°C, 15 min, stable); Pseudomonas aeruginosa [Shimizu 1981]

Thermal stability:
- 37 °C (pH 4.0-9.0, 15 min, stable); Pseudomonas aeruginosa [Shimizu 1981]

Stability:
- presence of 200 mM NaCl is essential for the stability of the enzyme and storage or conversions in buffer lacking NaCl resulted in rapid loss of activity; Penicillium chrysogenum [Koetsier 2008]

Storage:
- -20°C, purified recobnant protein in TANG buffer, several months without significant loss of activity; Penicillium chrysogenum [Koetsier 2008]

Cloning:
- a plasmid with a His-tagged fusion protein is constructed for expression in Escherichia coli; Mycobacterium avium [Morsczeck 2001]
- expressed in Escherichia coli DH5alpha and BL21(DE) cells; Streptomyces coelicolor [Arabolaza 2006]
- expression of HXM-A in COS cells; Homo sapiens [Vessey 2003]
- gene eloA, phylogenetic analysis, expression of the putative Dictyostelium discoideum eloA cDNA in Saccharomces cerevisiae; Dictyostelium discoideum [Blacklock 2008]
- gene phl, sequence analysis, functional expression as C-terminally His6-tagged maltose binding protein fusion in Escherichia coli, expression of His-tagged mutants; Penicillium chrysogenum [Koetsier 2008]
- heterologous production in Escherichia coli; Methanosarcina acetivorans [Meng 2010]

Purification:
- enzyme form HXM-A and HXM-B; Homo sapiens [Vessey 2003]
- partial; Ovis aries [Scaife 1980]
- recombinant C-terminally His6-tagged maltose binding protein fusion from Escherichia coli by nickel affinity chromatography, the MBP is cleaved off by factor Xa, imidazole is eliminated by gel filtration, recombinant His-tagged mutants; Penicillium chrysogenum [Koetsier 2008]
- Sephadex G-25 gel filtration, DEAE-Sepharose column chromatography, and hydroxylapatite column chromatography; Mus musculus, Bos taurus [Kasuya 2006]

Application:
- medicine (involvement of the MACS2 Leu513Ser polymorphism in the development of the metabolic syndrome); Homo sapiens [Lindner 2006]
- medicine (isoform ACSM3 acts as a tumor suppressor gene and may be a potential therapeutic target of ovarian cancer); Mus musculus [Yan 2021]

Names used:
- cf. 6.2.1.30; Penicillium chrysogenum [Koetsier 2008]
- the Dictyostelium genome possesses members of both the ELO and KCS fatty acid elongase families; Dictyostelium discoideum [Blacklock 2008]
- ACSM3; Mus musculus [Yan 2021]
- acyl-CoA medium-chain synthetase-3; Mus musculus [Yan 2021]
- EloA; Dictyostelium discoideum [Blacklock 2008]
- elongase; Dictyostelium discoideum [Blacklock 2008]
- Macs; Methanosarcina acetivorans [Meng 2010]
- MACS2; Homo sapiens [Lindner 2006]
- medium chain acyl-CoA synthase; Streptomyces coelicolor [Arabolaza 2006]
- medium chain acyl-CoA synthetase; Mus musculus, Bos taurus [Kasuya 2006]
- medium-chain acyl coenzyme A synthetase; Methanosarcina acetivorans [Meng 2010]
- medium-chain acyl-CoA synthetase 2; Homo sapiens [Lindner 2006]
- Mig protein; Mycobacterium avium [Morsczeck 2001]
- xenobiotic/medium-chain fatty acid:CoA ligase; Bos taurus, Homo sapiens [Vessey 2001a, Vessey 2003]
- XM-ligase; Homo sapiens [Vessey 2003]

References:
[Scaife 1980] Scaife, J.R.; Tichivangana, J.Z. Short chain acyl-CoA synthetase in ovine rumen epithelium (1980), Biochim. Biophys. Acta, 619, 445-450.
[Reijnierse 1975] Reijnierse, G.L.A.; Veldstra, H.; Van den Berg, C.J. Short-chain fatty acid synthesis in brain. Subcellular localization and changes during development (1975), Biochem. J., 152, 477-484.
[Reijnierse 1976] Reijnierse, G.L.A.; Veldstra, H.; van den Berg, C.J. Radioassay of acetyl-CoA synthetase, propionyl-CoA synthetase and butyryl-CoA synthetase in brain (1976), Anal. Biochem., 72, 614-622.
[Takao 1987] Takao, S.; Ito, T.; Tanida, M. Purification and kinetic properties of butyryl-CoA synthetase from Paecilomyces varioti (1987), Agric. Biol. Chem., 51, 145-152.
[Shimizu 1981] Shimizu, S.; Inoue, K.; Tani, Y.; Yamada, H. Butyryl-CoA synthetase of Pseudomonas aeruginosa. Purification and characterization (1981), Biochem. Biophys. Res. Commun., 103, 1231-1237.
[Reed 1980] Reed, W.D.; Ozand, P.T. Enzymes of L-(+)-3-hydroxybutyrate metabolism in the rat (1980), Arch. Biochem. Biophys., 205, 94-103.
[Johnston 1979] Johnston, R.W.; Osmundsen, H.; Park, M.V. Associative properties of butyryl-coenzyme A synthetase from ox liver mitochondria (1979), Biochim. Biophys. Acta, 569, 70-81.
[Scholte 1975] Scholte, H.R.; Groot, P.H.E. Organ and intracellular localization of short-chain acyl-CoA synthetase in rat and guinea-pig (1975), Biochim. Biophys. Acta, 409, 283-296.
[Osmundsen 1975] Osmundsen, H.; Park, M.V. Bovine serum albumin activation of ox liver butyryl-coenzyme A synthetase (1975), Biochem. Soc. Trans., 3, 327-329.
[Webster 1965] Webster, L.T.; Gerowin, L.D.; Rakita, L. Purification and characteristics of a butyryl coenzyme A synthetase from bovine heart mitochondria (1965), J. Biol. Chem., 240, 29-33.
[Kasuya 1996a] Kasuya, F.; Igarashi, K.; Fukui, M.; Nokihara, K. Purification and characterization of a medium chain acyl-coenzyme A synthetase (1996), Drug Metab. Dispos., 24, 879-883.
[Kasuya 1996b] Kasuya, F.; Igarashi, K.; Fukui, M. Participation of a medium chain acyl-CoA synthetase in glycine conjugation of the benzoic acid derivatives with the electron-donating groups (1996), Biochem. Pharmacol., 51, 805-809.
[Campbell 1987] Campbell, C.J.; Park, M.V. The role of the available sulphydryl group in liver butyryl-coenzyme A synthetase (1987), Int. J. Biochem., 19, 539-544.
[Mao 1992] Mao, L.F.; Millington, D.S.; Schulz, H. Formation of a free acyl adenylate during the activation of 2-propylpentanoic acid. Valproyl-AMP: a novel cellular metabolite of valproic acid (1992), J. Biol. Chem., 267, 3143-3146.
[Kasuya 1996c] Kasuya, F.; Igarashi, K.; Fukui, M. Inhibition of a medium chain acyl-CoA synthetase involved in glycine conjugation by carboxylic acids (1996), Biochem. Pharmacol., 52, 1643-1646.
[Vessey 2001a] Vessey, D.A.; Kelley, M. Characterization of the reaction mechanism for the XL-I form of bovine liver xenobiotic/medium-chain fatty acid:CoA ligase (2001), Biochem. J., 357, 283-288.
[Kasuya 1998] Kasuya, F.; Yamaoka, Y.; Igarashi, K.; Fukui, M. Molecular specificity of a medium chain acyl-CoA synthetase for substrates and inhibitors: conformational analysis (1998), Biochem. Pharmacol., 55, 1769-1775.
[Kasuya 2001] Kasuya, F.; Hiasa, M.; Kawai, Y.; Igarashi, K.; Fukui, M. Inhibitory effect of quinolone antimicrobial and nonsteroidal anti-inflammatory drugs on a medium chain acyl-CoA synthetase (2001), Biochem. Pharmacol., 62, 363-367.
[Morsczeck 2001] Morsczeck, C.; Berger, S.; Plum, G. The macrophage-induced gene (mig) of Mycobacterium avium encodes a medium-chain acyl-coenzyme A synthetase (2001), Biochim. Biophys. Acta, 1521, 59-65.
[Kasuya 1999] Kasuya, F.; Igarashi, K.; Fukui, M. Characterization of a renal medium chain acyl-CoA synthetase responsible for glycine conjugation in mouse kidney mitochondria (1999), Chem. Biol. Interact., 118, 233-246.
[Vessey 2001b] Vessey, D.A. Isolation and preliminary characterization of the medium-chain fatty acid:CoA ligase responsible for activation of short- and medium-chain fatty acids in colonic mucosa from swine (2001), Dig. Dis. Sci., 46, 438-442.
[Vessey 2003] Vessey, D.A.; Lau, E.; Kelley, M.; Warren, R.S. Isolation, sequencing, and expression of a cDNA for the HXM-A form of xenobiotic/medium-chain fatty acid:CoA ligase from human liver mitochondria (2003), J. Biochem. Mol. Toxicol., 17, 1-6.
[Arabolaza 2006] Arabolaza, A.; Banchio, C.; Gramajo, H. Transcriptional regulation of the macs1-fadD1 operon encoding two acyl-CoA synthases involved in the physiological differentiation of Streptomyces coelicolor (2006), Microbiology, 152, 1427-1439.
[Lindner 2006] Lindner, I.; Rubin, D.; Helwig, U.; Nitz, I.; Hampe, J.; Schreiber, S.; Schrezenmeir, J.; Doering, F. The L513S polymorphism in medium-chain acyl-CoA synthetase 2 (MACS2) is associated with risk factors of the metabolic syndrome in a Caucasian study population (2006), Mol. Nutr. Food Res., 50, 270-274.
[Kasuya 2006] Kasuya, F.; Tatsuki, T.; Ohta, M.; Kawai, Y.; Igarashi, K. Purification, characterization, and mass spectrometric sequencing of a medium chain acyl-CoA synthetase from mouse liver mitochondria and comparisons with the homologs of rat and bovine (2006), Protein Expr. Purif., 47, 405-414.
[Blacklock 2008] Blacklock, B.J.; Kelley, D.; Patel, S. A fatty acid elongase ELO with novel activity from Dictyostelium discoideum (2008), Biochem. Biophys. Res. Commun., 374, 226-230.
[Koetsier 2008] Koetsier, M.J.; Jekel, P.A.; van den Berg, M.A.; Bovenberg, R.A.; Janssen, D.B. Characterization of a phenylacetate-CoA ligase from Penicillium chrysogenum (2008), Biochem. J., 417, 467-476.
[Meng 2010] Meng, Y.; Ingram-Smith, C.; Cooper, L.L.; Smith, K.S. Characterization of an archaeal medium-chain acyl coenzyme A synthetase from Methanosarcina acetivorans (2010), J. Bacteriol., 192, 5982-5990.
[Yan 2021] Yan, L.; He, Z.; Li, W.; Liu, N.; Gao, S. The overexpression of acyl-CoA medium-chain synthetase-3 (ACSM3) suppresses the ovarian cancer progression via the inhibition of integrin beta1/AKT signaling pathway (2021), Front. Oncol., 11, 644840.